ZNF239 (zinc finger protein 239)
Homo sapiens, CollecTRI2

Regulator class: DNA-binding transcription factor
Content: signed links from curated resources and from text mining of abstracts (ExTRI2); counts in brackets are statements of an increase or a decrease

Repressed targets (1):
- RBP3 (retinol binding protein 3): ExTRI2, TRRUST, GOA, SIGNOR (0 up, 8 down); PMID 12409453, 11278819

Targets with no sign in the literature, given a positive sign by the database's default rules (1):
- PAX3 (paired box 3): ExTRI2; PMID 11278819
